A human gene variant entry

## Variations
* mutations; OmimVar: 602616

## Networks
* N-Glycan biosynthesis (nt06015)

## Diseases
* Congenital disorders of glycosylation type II (H00119)

Name of this variant: MGAT2 deficiency
KEGG variant 4247v1, Homo sapiens
Type: Loss of function
Gene: MGAT2  alpha-1,6-mannosyl-glycoprotein 2-beta-N-acetylglucosaminyltransferase

## References
* Cormier-Daire V et al. Congenital disorders of glycosylation IIa cause growth retardation, mental retardation, and facial dysmorphism. J Med Genet 37:875-7 (2000) PMID:11228641
